Organism: Homo sapiens
Source: LOCATE, cls

Members (635):
- ABCD3, ACE, ACE2, ACP2, ACVR1B, ACVR2A, ACVR2B, ACVRL1, ADAM10, ADAM11, ADAM12, ADAM15, ADAM17, ADAM18, ADAM19, ADAM21, ADAM22, ADAM28, ADAM29, ADAM33, ADAM7, ADAM8, ADAM9, ADAMTS9, ADCY3, AGER, AJAP1, ALCAM, ALG5, ALK, AMHR2, AMIGO2, ANTXR1, ANTXR2, APLP1, APLP2, APOL6, APP, ARB2A, AREG, ART1, ASCL1, ATP6AP1, ATP6AP2, ATRAID, AXL, BACE1, BACE2, BCAM, BCHE
- BMPR1A, BMPR2, BSG, BTC, BTD, C1QTNF1, C1QTNF8, CA12, CA14, CA9, CACNA2D1, CACNA2D2, CADM2, CADM3, CANX, CD180, CD19, CD1A, CD1B, CD1C, CD2, CD22, CD226, CD24, CD247, CD27, CD274, CD276, CD28, CD300A, CD300E, CD302, CD320, CD34, CD3E, CD3G, CD4, CD40, CD44, CD46, CD48, CD5, CD52, CD58, CD6, CD68, CD7, CD79A, CD79B, CD80
- CD83, CD84, CD86, CD8B, CD93, CD99L2, CDCP1, CDH1, CDH10, CDH12, CDH15, CDH16, CDH17, CDH18, CDH19, CDH2, CDH23, CDH24, CDH26, CDH3, CDH4, CDH5, CDH6, CDH7, CDH8, CDHR1, CDHR2, CDHR5, CDON, CEACAM1, CEACAM4, CEACAM6, CES2, CHL1, CHODL, CLEC18C, CLGN, CLMP, CLSTN1, CLSTN2, CLSTN3, CNTN1, CNTNAP1, CNTNAP3, COL8A2, COX6A2, CPD, CR1, CR2, CRB2
- CRLF2, CSF1, CSF1R, CSF2RB, CSF3R, CSPG4, CST7, CUTA, CX3CL1, CXADR, CXCL16, CYP2C8, CYP2C9, CYP2S1, CYP51A1, DCBLD2, DDOST, DDR1, DGCR2, DLK1, DLL1, DLL3, DLL4, DNER, DPM3, DPP7, DSC1, DSC2, DSC3, DSG1, DSG2, DSG3, DSG4, DUSP13B, EDAR, EDEM3, EFNA4, EFNB1, EFNB3, ELANE, EMB, EMCN, ENAM, ENG, EPCAM, EPDR1, EPHA2, EPHA3, EPHA4, EPHA8
- EPHB1, EPHB2, EPHB3, EPHB4, EPHB6, EPOR, ERBB2, ERBB3, ERBB4, EREG, ERN1, ERN2, ERVW-1, F11R, F3, FAS, FCAMR, FCAR, FCER1A, FCGR2A, FCGR2B, FCGRT, FGF22, FGFR1, FGFR2, FGFR3, FGFRL1, FLRT2, FLRT3, FLT1, FLT3LG, FNDC4, FOLR1, FRAS1, FURIN, FXYD1, FXYD3, FXYD5, FXYD6, GALC, GFRA1, GHR, GKN1, GLG1, GP1BA, GP2, GP5, GP9, GPA33, GPAT3
- GPC3, GPNMB, GUCY2D, GYPA, GYPE, HBEGF, HCST, HEPH, HFE, HHLA2, HJV, HLA-DMA, HLA-DMB, HLA-DOA, HLA-DOB, HLA-DQA1, HLA-DQA2, HLA-DQB1, HLA-DRA, HLA-DRB1, HLA-DRB3, HLA-E, HLA-F, HPR, HS3ST6, ICAM1, ICAM3, ICAM4, ICAM5, ICOSLG, IER3IP1, IFNAR1, IFNGR1, IFNLR1, IGDCC3, IGDCC4, IGF1, IGF1R, IGSF11, IGSF3, IGSF6, IGSF8, IL11RA, IL12A, IL12RB1, IL13RA2, IL17RA, IL17RC, IL1RAPL2, IL20RA
- IL21R, IL24, IL27RA, IL2RA, IL2RB, IL31RA, IL4R, IL5RA, IL6R, IL6ST, IL7R, IMPG2, INSR, INSRR, ITGA1, ITGA2, ITGA3, ITGA4, ITGA5, ITGA6, ITGA8, ITGA9, ITGAE, ITGAL, ITGAM, ITGAV, ITGAX, ITGB1, ITGB2, ITGB3, ITGB4, ITGB5, ITGB6, ITGB8, JAG1, JAG2, JAM2, JTB, KIR2DL3, KIR2DL4, KIR2DS1, KIR2DS4, KIR3DL3, KIRREL2, KITLG, KL, KREMEN1, KREMEN2, LAIR1, LAMP1
- LAMP2, LCAT, LCTL, LILRA5, LILRA6, LILRB1, LINGO1, LINGO2, LINGO4, LMAN1, LMAN2L, LMTK2, LRIG2, LRIT1, LRP10, LRP12, LRP6, LRRC25, LRRN3, LTA, LTBR, LTK, LY6E, LY6G6F, LYVE1, M6PR, MADCAM1, MAG, MAMDC4, MAN2B1, MBTPS1, MEP1B, MERTK, MICA, MMGT1, MMP14, MOG, MPIG6B, MPL, MPO, MPZ, MPZL2, MR1, MRC1, MRC2, MS4A3, MSLN, MST1R, MUC1, MUC13
- MUC15, MUC4, MUC6, NAGPA, NCAM2, NCLN, NECTIN2, NECTIN3, NECTIN4, NEO1, NFASC, NGFR, NID2, NLGN1, NLGN4X, NOTCH1, NOTCH2, NOTCH3, NPDC1, NPHS1, NPR3, NPTN, NRCAM, NRN1, NRP1, NRP2, NRXN2, NTRK1, NTRK3, OSCAR, OSMR, OSTM1, PARM1, PCDH11X, PCDH15, PCDH18, PCDH7, PCDH8, PCDH9, PCDHA1, PCDHA11, PCDHA12, PCDHA13, PCDHA2, PCDHA3, PCDHA4, PCDHA5, PCDHA6, PCDHA7, PCDHA8
- PCDHA9, PCDHAC1, PCDHB14, PCDHB16, PCDHB5, PCDHB7, PCDHB8, PCDHGA11, PDGFRA, PDPN, PECAM1, PIGK, PIGT, PILRB, PLA2G15, PLA2R1, PLAT, PLB1, PLXNA2, PLXNA3, PLXNB1, PLXNB3, PMEL, PRIMA1, PRLR, PROCR, PROM2, PRRG2, PRSS8, PSCA, PTGFRN, PTGS1, PTK7, PTPRA, PTPRC, PTPRCAP, PTPRD, PTPRF, PTPRJ, PTPRK, PTPRM, PTPRN, PTPRN2, PTPRO, PTPRR, PTPRS, PTPRT, PTPRU, PTTG1IP, PVR
- QSOX1, RAMP1, RAMP2, RAMP3, RASA4, RET, RNF128, RNF13, ROBO4, ROR1, ROR2, RPN1, SCARF1, SCN2B, SCN3B, SDC1, SDC2, SDC3, SDC4, SECTM1, SELE, SELPLG, SEMA4A, SEMA4B, SEMA4C, SEMA4F, SEMA6A, SEMA6C, SEMA6D, SERPINA1, SERPINA13P, SERPINA3, SERPINA4, SERPINA6, SERPINA7, SERPIND1, SERPINH1, SEZ6L2, SGCA, SHISA5, SIGLEC15, SIGLEC6, SIRPA, SIRPB1, SIRPG, SLAMF1, SLAMF6, SLAMF7, SLC25A14, SLC27A2
- SLITRK1, SLITRK3, SMPD1, SORCS1, SORCS3, SPACA1, SPINT1, SPINT2, SPN, SSC4D, SSR2, SSR4, STIM1, SUSD6, SYNRG, TAPBP, TAPBPL, TCTN3, TECTA, TEK, TGFA, TGFBR1, TGFBR2, TGFBR3, TGOLN2, THBD, THSD1, TLR1, TLR4, TLR7, TLR8, TMED1, TMED10, TMEFF1, TMEM130, TMEM132A, TMEM9, TNFRSF10C, TNFRSF11A, TNFRSF12A, TNFRSF18, TNFRSF19, TNFRSF1A, TNFRSF25, TNFRSF8, TNFSF13, TNFSF9, TOMM70, TOR1A, TPBG
- TPO, TPSG1, TREM2, TREML1, TYRO3, TYROBP, TYRP1, UGT1A3, UGT1A6, UGT1A8, UGT2A1, UGT2A2, UGT2B10, UGT2B11, UGT2B17, UGT2B28, UGT2B4, UGT2B7, UMODL1, UNC5A, UNC5B, UPK3A, VASN, VCAM1, VLDLR, VOPP1, VSIG10, VSIG2, VSIG4, VSIR, WNT16, WNT2B, ZP2, ZP3, ZP4

Category: typeI